Curated chemical-gene interactions, Comparative Toxicogenomics Database
Organism: Homo sapiens

Effects on cell and tissue processes:
- [ochratoxin A affects regulation of cellular metabolic process] which affects the abundance of the compound, in Kidney Tubules, Proximal, Cell Line (PMID 30559759)
- [potassium bromate affects regulation of cellular metabolic process] which results in increased abundance of the compound, in Kidney Tubules, Proximal, Cell Line (PMID 30559759)

Compound: 3-aminoisobutyric acid (MeSH C033435)
